Diazinon
Oncorhynchus kisutch, Comparative Toxicogenomics Database, MeSH D003976

Diazinon results in decreased activity of protein:
- ACHE (PMID 19337507)

Interactions in context:
- Carbaryl promotes the reaction [Diazinon results in decreased activity of ACHE protein] (PMID 19337507)
- Carbofuran promotes the reaction [Diazinon results in decreased activity of ACHE protein] (PMID 19337507)
- Chlorpyrifos promotes the reaction [Diazinon results in decreased activity of ACHE protein] (PMID 19337507)
- Diazinon promotes the reaction [Carbofuran results in decreased activity of ACHE protein] (PMID 19337507)
- Diazinon promotes the reaction [Chlorpyrifos results in decreased activity of ACHE protein] (PMID 19337507)
- Diazinon promotes the reaction [Malathion results in decreased activity of ACHE protein] (PMID 19337507)
- Diazinon results in increased activity of [Carbaryl results in decreased activity of ACHE protein] (PMID 19337507)
- Malathion promotes the reaction [Diazinon results in decreased activity of ACHE protein] (PMID 19337507)
